MNXR121657: RXN-3166.c

Reaction: myo-inositol + H(+) + (indol-3-yl)acetate = indole-3-acetyl-1D-myo-inositol + H2O
Mass and charge balanced.
Compounds:
- myo-inositol (MNXM1105941; chebi:17268), C6H12O6, charge 0, SMILES O[C@H]1[C@H](O)[C@@H](O)[C@H](O)[C@@H](O)[C@H]1O
- H(+) (MNXM1; mnx:PROTON), H, charge 1, SMILES [H+]
- (indol-3-yl)acetate (MNXM383; chebi:30854), C10H8NO2, charge -1, SMILES O=C([O-])CC1=CNC2=C1C=CC=C2
- indole-3-acetyl-1D-myo-inositol (MNXM1106758; chebi:15711), C16H19NO7, charge 0, SMILES O=C(CC1=CNC2=CC=CC=C12)O[C@@H]1[C@H](O)[C@H](O)[C@@H](O)[C@H](O)[C@H]1O
- H2O (WATER; mnx:WATER), H2O, charge 0, SMILES [H]O[H]
EC numbers: 3.1.1

The same reaction in each source database:
- MetaCyc RXN-3166: 1D-1-O-(indol-3-yl)acetyl-myo-inositol + H2O => (indol-3-yl)acetate + myo-inositol + H+
- ModelSEED rxn23838 (RXN-3166.c): H2O + Indole-3-acetyl-myo-inositol = H+ + L-Inositol + Indoleacetate
